Epigenetic control of melanophore/iridophore commitment enabled by alx4a Drer
Organism: Danio rerio
Type: Gene Ontology causal activity model
Gene products: alx4a

Activities:
1. activity of alx4a [PMID 34607603]
   is causally upstream of or within epigenetic programming of gene expression [PMID 34607603]

2. activity of alx4a [PMID 34607603]
   is causally upstream of or within pigment cell differentiation [PMID 34607603]